# G protein complex (Gngt2, Kcnj3, Gnb1)

Organism: Mus musculus
Source: CORUM
Purification: pull down
Reference: PMID 12743112

Subunits (3):
- Gnb1 (guanine nucleotide binding protein (G protein), beta 1): Guanine nucleotide-binding protein G
- Gngt2 (guanine nucleotide binding protein (G protein), gamma transducing activity polypeptide 2): Guanine nucleotide-binding protein G
- Kcnj3 (potassium inwardly-rectifying channel, subfamily J, member 3): G protein-activated inward rectifier potassium channel 1 

Functions: G-protein coupled receptor signaling pathway; signaling
